Target: EPH receptor B6
Class: catalytic receptor
Family: Type XIII RTKs: Ephrin receptor family
Genes: human EPHB6; mouse Ephb6; rat Ephb6

Ligands:
- compound 20 [PMID: 23489211] (inhibitor, inhibition; pIC50 5.2; mouse; PMID 23489211)